Folate biosynthesis in an organism that the file does not name
Subsystem of OptFlux repository model iCyc792, a genome-scale metabolic model of an organism that the file does not name. It holds 15 reactions and 17 genes.
The model file names no subsystems; reactions are grouped by the subsystem or pathway that their identifiers have in BiGG, VMH, KEGG or MetaCyc, so a group may be only a fragment of its pathway.

reaction | equation | compartment | EC | gene rule | PMID
2-Amino-4-hydroxy-6-(erythro-1,2,3-trihydroxypropyl) | 7,8-Dihydroneopterin 3'-triphosphate → H+ + Triphosphate + 6-Pyruvoyltetrahydropterin | cytosol | 4.2.3.12 | PCC7424_1504 or PCC7424_1293 | -
6-Lactoyl-5,6,7,8-tetrahydropterin:NADP+ 2'-oxidoreductase | H+ + NADPH + 6-Pyruvoyltetrahydropterin → NADP + 6-Lactoyl-5,6,7,8-tetrahydropterin | cytosol | 1.1.1.153 | PCC7424_3351 | -
Tetrahydrobiopterin:NADP+ oxidoreductase | NADP + Tetrahydrobiopterin ⇌ H+ + NADPH + 6-Lactoyl-5,6,7,8-tetrahydropterin | cytosol | 1.1.1.153 | PCC7424_3351 | -
2-Amino-4-hydroxy-6-(erythro-1,2,3-trihydroxypropyl) | 3 H2O + 7,8-Dihydroneopterin 3'-triphosphate → 2 H+ + 3 Phosphate + Dihydroneopterin | cytosol | 3.1.3.1 | PCC7424_0398 or PCC7424_1242 or PCC7424_1247 or PCC7424_1973 or PCC7424_1997 | -
2-Amino-4-hydroxy-6-(D-erythro-1,2,3-trihydroxypropyl)-7,8- | Dihydroneopterin → 6-hydroxymethyl dihydropterin + Glycolaldehyde | cytosol | 4.1.2.25 | PCC7424_1428 | -
2-Amino-4-hydroxy-6-hydroxymethyl-7,8-dihydropteridine:4- | ABEE + 6-hydroxymethyl dihydropterin → H2O + Dihydropteroate | cytosol | 2.5.1.15 | PCC7424_4007 | -
7,8-dihydropteroate:L-glutamate ligase (ADP-forming) | L-Glutamate + ATP + Dihydropteroate → H+ + ADP + Phosphate + Dihydrofolate | cytosol | 6.3.2.12 | PCC7424_0544 | -
ATP:2-amino-4-hydroxy-6-hydroxymethyl-7,8-dihydropteridine | ATP + 6-hydroxymethyl dihydropterin → AMP + 2-Amino-4-hydroxy-6-hydroxymethyl-7-8-dihydropteridinediphosphate | cytosol | 2.7.6.3 | PCC7424_0077 | -
2-Amino-4-hydroxy-6-hydroxymethyl-7,8-dihydropteridine- | ABEE + 2-Amino-4-hydroxy-6-hydroxymethyl-7-8-dihydropteridinediphosphate → PPi + Dihydropteroate | cytosol | 2.5.1.15 | PCC7424_4007 | -
chorismate:L-glutamine aminotransferase | L-Glutamine + Chorismate → L-Glutamate + ADC | cytosol | 2.6.1.85 | PCC7424_2711 and PCC7424_3258 | -
4-amino-4-deoxychorismate pyruvate-lyase | ADC → Pyruvate + H+ + ABEE | cytosol | 4.1.3.38 | PCC7424_3756 | -
Dihydroneopterin triphosphate pyrophosphatase | H2O + 7,8-Dihydroneopterin 3'-triphosphate → PPi + Dihydroneopterin phosphate | cytosol | 3.6.1.- | PCC7424_0558 | -
Dihydroneopterin monophosphate dephosphorylase | H2O + Dihydroneopterin phosphate → H+ + Phosphate + Dihydroneopterin | cytosol | 3.6.1.- | PCC7424_0558 | -
NADPH:6,7-dihydropteridine oxidoreductase | H+ + NADPH + Dihydrobiopterin → NADP + Tetrahydrobiopterin | cytosol | 1.5.1.34 | PCC7424_2969 | -
NADH:6,7-dihydropteridine oxidoreductase | NADH + H+ + Dihydrobiopterin → NAD + Tetrahydrobiopterin | cytosol | 1.5.1.34 | PCC7424_2969 | -